PKC
Organism: Homo sapiens
Source: UniProt family, subfamily

Members (12):
PKN1, PKN2, PKN3, PRKCA, PRKCB, PRKCD, PRKCE, PRKCG, PRKCH, PRKCI, PRKCQ, PRKCZ